Protein: RECQL4 (RecQ like helicase 4)
Organism: Homo sapiens
Source: PhosphoSitePlus regulatory sites
Protein type: EC 3.6.4.12; Helicase
UniProt: O94761

Modified sites with a known effect (11):
- S89 phosphorylation: LNRAATKsPQSTPGR | domain Drc1-Sld2 | function: molecular association, regulation; ubiquitination; intracellular localization | process: DNA repair, induced | protein binding: WDHD1 (induced); DDB1 (induced); MRE11A (induced); GINS4 (induced) | note: enhances the helicase activity;  DNA end resection and HR  ; induces activation of replication origin; promotes its ubiquitination by DDB1-CUL4A E3 ubiquitin ligase; recruitment to DSBs | PMID 29229926; 31519754
- T93 phosphorylation: ATKSPQStPGRSRQG | domain Drc1-Sld2 | function: molecular association, regulation | protein binding: WDHD1 (induced); GINS4 (induced) | note: induces activation of replication origin | PMID 31519754
- T139 phosphorylation: RASSKAStPKPPGTG | function: molecular association, regulation | protein binding: WDHD1 (induced); GINS4 (induced) | note: induces activation of replication origin | PMID 31519754
- S251 phosphorylation: EVSIRVGsPQPSSSG | function: ubiquitination; intracellular localization | process: DNA repair, induced | protein binding: DDB1 (induced); MRE11A (induced) | note: enhances the helicase activity;  DNA end resection and HR  ; promotes its ubiquitination by DDB1-CUL4A E3 ubiquitin ligase; recruitment to DSBs | PMID 29229926
- K376 acetylation: LRSRLLRkQAWKQKW | function: intracellular localization | note: accumulates in the cytoplasm | PMID 19299466
- K380 acetylation: LLRKQAWkQKWRKKG | function: intracellular localization | note: accumulates in the cytoplasm | PMID 19299466
- K382 acetylation: RKQAWKQkWRKKGEC | function: intracellular localization | note: accumulates in the cytoplasm | PMID 19299466
- K385 acetylation: AWKQKWRkKGECFGG | function: intracellular localization | note: accumulates in the cytoplasm | PMID 19299466
- K386 acetylation: WKQKWRKkGECFGGG | function: intracellular localization | note: accumulates in the cytoplasm | PMID 19299466
- K1101 ubiquitylation: EERSTRLkDLLGRYF | function: molecular association, regulation | protein binding: TOM20 (disrupted) | note: nonubiquitylated RECQL4 entered mitochondrial to a better extent, RECQL4 2K enhances mtDNA replication | PMID 37495109
- K1154 ubiquitylation: LSLRPEEkFSSRAVA | function: molecular association, regulation | protein binding: TOM20 (disrupted) | note: nonubiquitylated RECQL4 entered mitochondrial to a better extent, RECQL4 2K enhances mtDNA replication | PMID 37495109
